Organism: Pelobacter propionicus (strain DSM 2379 / NBRC 103807 / OttBd1)

Sub-pathway: L-methionine from S-methyl-5-thio-alpha-D-ribose 1-phosphate
Step 1 of 6: Methylthioribose-1-phosphate isomerase, gene mtnA (Ppro_0510), UniProt A1ALC1, EC 5.3.1.23
  5-(methylsulfanyl)-alpha-D-ribose 1-phosphate = 5-(methylsulfanyl)-D-ribulose 1-phosphate [RHEA:19989]
  Function: Catalyzes the interconversion of methylthioribose-1-phosphate (MTR-1-P) into methylthioribulose-1-phosphate (MTRu-1-P).
  Evidence for the pathway: by sequence model

Pathway: L-methionine biosynthesis via salvage pathway (amino-acid biosynthesis) in Pelobacter propionicus (strain DSM 2379 / NBRC 103807 / OttBd1).
